Organism: Homo sapiens

Regulation collected from pathway and interaction resources:
- E2F4 (Transcription factor E2F4) regulates transcription of [this gene product] [HTRIdb; PMID 17531812]

Intercellular roles and location: intracellular, transmembrane, transmembrane predicted

Target: DMAC1
Identifier: Q96GE9
Protein name: Distal membrane-arm assembly complex protein 1